A compound

Properties:
Sequence: Ala Asp Pro Ile Thr Arg Gln Trp Gly Asp
Type: Peptide
Organism: Bacillus subtilis [BSU:BSU31700]

Pathways:
Quorum sensing (map02024)

The compound described above: ComX pheromone
KEGG compound C21230

Comment:
Trp-8 is modified by isoprenylation.

Cross-references:
PubChem: 316933511
